ZDHHC21 (Homo sapiens): relations recorded in Comparative Toxicogenomics Database
Pathway Commons computed the links between genes from records about chemicals. Many just mean that two genes share a chemical or a treatment in the cited papers.

ZDHHC21 has its expression controlled by INS [PMID 28628672]; NOG [PMID 27188386]; TGFB1 [PMID 30165855].
ZDHHC21 is affected by 17beta-estradiol [PMID 30165855]; 3-isobutyl-1-methyl-7H-xanthine [PMID 28628672]; 4,4'-sulfonyldiphenol [PMID 28628672]; Lactic Acid [PMID 30851411]; acrylamide [PMID 32763439]; aflatoxin B1 [PMID 27153756]; all-trans-retinoic acid [PMID 23724009]; aristolochic acid A [PMID 33212167]; avobenzone [PMID 31016361]; benzo[a]pyrene [PMID 27901495]; bisphenol A [PMID 25181051, 28628672, 31715268]; cadmium atom [PMID 35301059]; cinnamaldehyde [PMID 19524605]; cobalt dichloride [PMID 19320972]; cyclosporin A [PMID 25562108]; dexamethasone [PMID 28628672]; dorsomorphin [PMID 27188386]; doxorubicin [PMID 29803840]; entinostat [PMID 26272509, 27188386]; indometacin [PMID 28628672]; irinotecan [PMID 18927307]; methyl methanesulfonate [PMID 23649840]; methylmercury chloride [PMID 28001369]; nickel sulfate [PMID 22714537]; polychlorobiphenyl [PMID 21334430].
ZDHHC21 is affected by quercetin [PMID 21632981]; silicon dioxide [PMID 34973136]; sodium arsenite [PMID 34032870]; succimer [PMID 26378955]; valproic acid [PMID 23179753, 24383497, 25979313, 29154799]; vanadyl sulfate [PMID 16330358]; vorinostat [PMID 27188386].